Organism: Homo sapiens

Regulation collected from pathway and interaction resources:
AR (Androgen receptor) regulates transcription of [this gene product] [HTRIdb; PMID 20610535]

Intercellular roles and location: intracellular, ion channel, plasma membrane, receptor, transmembrane, transporter

Target: AQP11
Identifier: Q8NBQ7
Protein name: Aquaporin-11